# spore germination protein KC
KEGG ortholog K06297
Symbol: gerKC

[Functional classification]
KEGG Orthology (KO) > Not Included in Pathway or Brite > Unclassified: signaling and cellular processes > Cell growth

[Genes in model organisms]
Bacillus subtilis subsp. subtilis 168: gerKC

[References]
Setlow P. Spore germination. Curr Opin Microbiol 6:550-6 (2003) PMID:14662349
Hinc K et al. Expression of genes coding for GerA and GerK spore germination receptors is dependent on the protein phosphatase PrpE. J Bacteriol 188:4373-83 (2006) PMID:16740944
